Reaction: Glucocerebroside (homo sapiens) [side 1] = Glucocerebroside (homo sapiens) [side 2]
Mass and charge balanced. Transport between compartments.
Compounds:
- Glucocerebroside (homo sapiens) (MNXM5169; biggM:gluside_hs), C25H46NO8*, charge 0, SMILES [*]C(=O)N[C@@H](COC1O[C@H](CO)[C@@H](O)[C@H](O)[C@H]1O)[C@H](O)C=CCCCCCCCCCCCCC

The same reaction in each source database:
- BiGG: Glucocerebroside (homo sapiens) [Golgi] = Glucocerebroside (homo sapiens) [cytosol]
- BiGG: Glucocerebroside (homo sapiens) [endoplasmic reticulum] = Glucocerebroside (homo sapiens) [cytosol]
- BiGG: Glucocerebroside (homo sapiens) [model boundary] = Glucocerebroside (homo sapiens) [extracellular]
- BiGG: Glucocerebroside (homo sapiens) [extracellular] = Glucocerebroside (homo sapiens) [Golgi]
- BiGG: Glucocerebroside (homo sapiens) [lysosome] = Glucocerebroside (homo sapiens) [cytosol]
- BiGG: Glucocerebroside (homo sapiens) [extracellular] = Glucocerebroside (homo sapiens) [cytosol]

Names: Ceramide transport protein; Exchange/Demand Reaction; Vesicle Transport of Glucosylceramide from Golgi to Extracellular; HMR 0769; HMR 0770

Source identifiers: BiGG CERT2gt, BiGG CERT2rt, BiGG EX_gluside_hs_e, BiGG GLUSIDEte, BiGG HMR_0769, BiGG HMR_0770
MetaNetX MNXR96646
